Pathway figure: Unique Combination of Male Germ Cell miRNAs Coordinates Gonocyte Differentiation
Paper: A Unique Combination of Male Germ Cell miRNAs Coordinates Gonocyte Differentiation. Skye C. McIver, et al. PLoS One. 2012;7(4):e35553. PMC3334999, Figure 5
Automatic matches of the figure's words to Homo sapiens gene names (unchecked): DKK2, TGFB2, FZD1, FZD6, CDH1, TGFBR1, TGFBR2, AKT1, AKT2, APC, GSK3B, NLK, CTNNB1, SOX11, SOX2, SOX12, APPL2, CD44, TCF4, JUN

Caption: The Wnt/β catenin signalling pathway was chosen from the pathways identified in the IPA analysis () for closer examination. The signalling pathway was outlined in IPA and the genes targeted by miRNA molecules are identified on the pathway alongside their targeting miRNA molecules (red: up-regulated in spermatogonia, green: down-regulated in spermatogonia). Targets examined for gene and protein expression levels are colour coded according to their expression in gonocytes and spermatogonia, up-regulated molecules red, unchanged molecules yellow and down-regulated molecules green. In this pathway the expression of AKT, fzd4 and fzd7 was unchanged. Sox2 and sox11 expression were down-regulated at both the gene and protein level. The target protein Cyclin D1 is identified by blue highlighting.
